MNXR160819: Phosphatidylinositol specific phospholipase C (20:5(5Z,8Z,11Z,14Z,17Z)/18:2(9Z,12Z))

Reaction: 1,2-Diacyl-sn-glycerol(20:5(5Z,8Z,11Z,14Z,17Z)/18:2(9Z,12Z)) + 1D-myo-inositol 1,4,5-trisphosphate = 1-Phosphatidyl-1D-myo-inositol 4,5-bisphosphate(20:5(5Z,8Z,11Z,14Z,17Z)/18:2(9Z,12Z)) + H2O
Not balanced or not checked.

The same reaction in each source database:
- BiGG PIPLC_EPA_LNA_c (Phosphatidylinositol specific phospholipase C (20:5(5Z,8Z,11Z,14Z,17Z)/18:2(9Z,12Z))): H+ + 1D myo Inositol 1 4 5 trisphosphate C6H9O15P3 + 1,2-Diacyl-sn-glycerol(20:5(5Z,8Z,11Z,14Z,17Z)/18:2(9Z,12Z)) = H2O H2O + 1-Phosphatidyl-1D-myo-inositol 4,5-bisphosphate(20:5(5Z,8Z,11Z,14Z,17Z)/18:2(9Z,12Z))
